PDGF receptor alpha-beta - PDGF-AB complex
Organism: Mus musculus
Complex Portal accession: CPX-2903
Also called: PDGFRA-PDGFRB-PDGFA-PDGFB heterotetramer; PDGFRA-PDGFRB-PDGFA-PDGFB complex; PDGFR alpha-beta - PDGF-AB heterotetramer; PDGFR alpha-beta - PDGF-AB complex; PDGFR receptor alpha-beta - PDGF-AB heterotetramer
Assembly: Heterotetramer

Platelet-derived growth factor (PDGF) receptors alpha and beta (PDGFRalpha-beta) that are activated by their bound ligand, PDGF-AB. PDGFRalpha-beta is a tyrosine-protein kinase that acts as a cell-surface receptor for PDGF-AB, and its related C- and D-chains, PDGFC (Q8CI19) and PDGFD (Q925I7). It autophosphorylates on multiple tyrosines upon ligand binding initiating several signalling cascades and phosphorylation of downstream targets. Growth factor that plays an essential role in the regulation of embryonic development, cell proliferation, cell migration, survival and chemotaxis. Potent mitogen for cells of mesenchymal origin. Required for normal proliferation and recruitment of pericytes and vascular smooth muscle cells in the central nervous system, skin, lung, heart and placenta. Required for normal blood vessel development, and for normal development of kidney glomeruli. Plays an important role in wound healing.

Properties: Heterotetramer, consisting of a dimeric ligand, PDGF-AB (CPX-2900), and two receptor subunits, PDGFRalpha and PDGFRbeta, that dimerise upon ligand binding. It is unknown which ligand subunits interact with which receptor subunits in this heterotetramer.

Gene Ontology: platelet-derived growth factor receptor binding (GO:0005161); platelet-derived growth factor receptor-beta signaling pathway (GO:0035791); growth factor activity (GO:0008083); platelet-derived growth factor receptor-alpha signaling pathway (GO:0035790); platelet-derived growth factor receptor-ligand complex (GO:1990270); peptidyl-tyrosine autophosphorylation (GO:0038083); platelet-derived growth factor beta-receptor activity (GO:0005019); platelet-derived growth factor alpha-receptor activity (GO:0005018)

Components:
Pdgfrb (Platelet-derived growth factor receptor beta, UniProt P05622), 1 copy
Pdgfa (Platelet-derived growth factor subunit A, UniProt P20033), 1 copy
Pdgfra (Platelet-derived growth factor receptor alpha, UniProt P26618), 1 copy
Pdgfb (Platelet-derived growth factor subunit B, UniProt P31240), 1 copy

EC: 2.7.10.1
ChEMBL targets: CHEMBL2096980
Evidence: biological system reconstruction evidence based on homology evidence used in manual assertion (ECO:0005610)
References: PMID 19030102, PMID 15207811, PMID 8440729